methylglyoxal degradation IX

Organism: Arabidopsis thaliana
Source: AraCyc PMN 17

Identifier: PWY-8458
Pathway class: Methylglyoxal Detoxification
References: PMID 10597025, 35483971

Summary:
General Background Methylglyoxal is produced in small amounts during glycolysis (via glycerone phosphate), fatty acid metabolism (via acetone), and protein metabolism (via aminoacetone). Methylglyoxal is highly toxic, most likely as a result of its interaction with protein side chains (see [PMID 10597025] for a review). There are several pathways for the detoxification of methylglyoxal, based on different enzymes that are able to convert methylglyoxal to less toxic compounds. These enzymes include glyoxalase enzymes, methylglyoxal reductases, aldose reductases, aldehyde reductases and methylglyoxal dehydrogenases. About This Pathway EC 4.2.1.130, often referred to as glyoxylase III, is found in some fungi such as Candida albicans, Schizosaccharomyces pombe, and Saccharomyces cerevisiae [PMID 24302734, 24758716, 26370081], and in bacteria [PMID 35483971]. It converts methylglyoxal to (R)-lactate in a single glutathione (GSH)-independent step. The other known route for this conversion is the two-step GSH-dependent pathway catalyzed by glyoxalase I and II, which is described in methylglyoxal degradation I. In Escherichia coli the activity was attributed to enzymes that function as protein/nucleic acids deglycases. These enzymes repair glyoxal- and methylglyoxal-glycated proteins and nucleotides [PMID 26774339, 28596309].

Reaction steps:
1. (R)-lactate + H+ => methylglyoxal + H2O (EC 4.2.1.130; GLYOXIII-RXN)
   enzyme: D-lactate dehydratase, encoded by AT3G54600, AT3G02720, AT2G38860, AT1G53280, AT4G34020, AT3G14990

Genes (6): DJ1F, DJ1D, YLS5, DJ1B, DJ1C, DJ1A
